Thermodynamics of the reactions of succinate-CoA ligase (GDP-forming) (EC 6.2.1.4), NIST TECRDB

GTP(aq) + succinate(aq) + CoA(aq) = GDP(aq) + phosphate(aq) + succinyl-CoA(aq)
  Lynn R.; Guynn R.W.; J. Biol. Chem.; 253 2546 (1978). Method: fluorimetry and spectrophotometry. Buffer: Tris (0.1 mol dm-3) + acetic acid.
  - K' 1.58, T 298.15 K, pH 7.15, pMg 2.9, I 0.25 M, rating A
  - K' 1.66, T 298.15 K, pH 7.14, pMg 2.89, I 0.25 M, rating A
  - K' 1.25, T 298.15 K, pH 6.83, pMg 2.84, I 0.25 M, rating A
  - K' 1.54, T 298.15 K, pH 6.85, pMg 2.84, I 0.25 M, rating A
  - K' 1.7, T 298.15 K, pH 6.82, pMg 2.84, I 0.25 M, rating A
  - K' 0.63, T 311.15 K, pH 7.17, pMg 2.94, I 0.25 M, rating A
  - K' 0.74, T 311.15 K, pH 7.09, pMg 2.89, I 0.25 M, rating A
  - K' 0.82, T 311.15 K, pH 7.03, pMg 2.88, I 0.25 M, rating A
  - K' 0.54, T 311.15 K, pH 7.27, pMg 2.89, I 0.25 M, rating A
  - K' 0.5, T 311.15 K, pH 7.3, pMg 2.9, I 0.25 M, rating A
  - K' 0.56, T 311.15 K, pH 7.27, pMg 2.89, I 0.25 M, rating A
  - K' 1.04, T 311.15 K, pH 6.75, pMg 2.88, I 0.25 M, rating A
  - K' 0.53, T 311.15 K, pH 7.11, pMg 2.89, I 0.25 M, rating A
  - K' 0.82, T 311.15 K, pH 6.93, pMg 2.88, I 0.25 M, rating A
  - K' 0.61, T 311.15 K, pH 7.1, pMg 2.88, I 0.25 M, rating A
  - K' 0.77, T 311.15 K, pH 7.1, pMg 2.88, I 0.25 M, rating A
  - K' 0.72, T 311.15 K, pH 7.08, pMg 2.87, I 0.25 M, rating A
  - K' 0.72, T 311.15 K, pH 6.75, pMg 2.85, I 0.25 M, rating A
  - K' 0.79, T 311.15 K, pH 7.05, pMg 2.18, I 0.25 M, rating A
  - K' 0.73, T 311.15 K, pH 7.01, pMg 1.86, I 0.25 M, rating A
  - K' 1.68, T 298.15 K, pH 7.15, pMg 2.91, I 0.25 M, rating A
  - K' 0.52, T 311.15 K, pH 7.17, pMg 2.94, I 0.25 M, rating A
  - K' 1.03, T 311.15 K, pH 6.75, pMg 2.88, I 0.25 M, rating A
  - K' 1, T 311.15 K, pH 7.12, pMg 3.96, I 0.25 M, rating A
  - K' 0.53, T 311.15 K, pH 6.82, pMg 2.86, I 0.25 M, rating A
  - K' 0.63, T 311.15 K, pH 6.96, pMg 1.72, I 0.25 M, rating A
  - K' 1.72, T 298.15 K, pH 7.19, pMg 2.9, I 0.25 M, rating A
  - K' 1.82, T 298.15 K, pH 7.15, pMg 2.9, I 0.25 M, rating A
  - K' 0.72, T 311.15 K, pH 7.08, pMg 2.89, I 0.25 M, rating A
  - K' 0.54, T 311.15 K, pH 7.12, pMg 2.88, I 0.25 M, rating A
  - K' 0.79, T 311.15 K, pH 7.12, pMg 2.9, I 0.25 M, rating A
  - K' 0.65, T 311.15 K, pH 7.11, pMg 2.89, I 0.25 M, rating A
  - K' 0.79, T 311.15 K, pH 6.8, pMg 2.84, I 0.25 M, rating A
  - K' 0.87, T 311.15 K, pH 6.83, pMg 2.85, I 0.25 M, rating A
  - K' 0.6, T 311.15 K, pH 6.94, pMg 1.72, I 0.25 M, rating A
  - K' 0.75, T 311.15 K, pH 7.04, pMg 2.18, I 0.25 M, rating A
  - K' 0.68, T 311.15 K, pH 7.02, pMg 1.86, I 0.25 M, rating A